Aberrant epithelial differentiation and carcinogenesis in DES-induced endometrial cancer
SIX1 regulates aberrant endometrial epithelial cell differentiation and cancer latency following developmental estrogenic chemical exposure. Alisa A. Suen, et al. Mol Cancer Res. ;17(12):2369-2382. PMC6891210, Figure 5

Model for aberrant epithelial differentiation and carcinogenesis in DES-induced endometrial cancer. During normal endometrial epithelial development, SIX1 is required for complete differentiation of CK14+/18+ cells. When Six1+/+ mice are neonatally exposed to DES, poorly differentiated CK14+/18+ cells are initiated, serving as a pool of progenitor cells that are transformed and promoted to become neoplastic by endogenous estrogens over time. However, SIX1 overexpression directs most CK14+/18+ cells down a differentiation pathway (uniformly SIX1+ basal or luminal cells within metaplastic glands), thereby decreasing the pool of CK14+/18+ available to continue transformation. This process delays, but does not prevent, the transformation of poorly differentiated CK14+/18+ progenitor cells or fully differentiated basal CK14+/18− or luminal CK14−/18+ cells that will eventually form a heterogenous tumor morphology. In the absence of SIX1 in CO Six1d/d mice, poorly differentiated CK14+/18+ cells fail to fully differentiate, leading to glandular dysplasia and/or carcinoma in situ. When Six1d/d mice are neonatally exposed to DES, SIX1 is not present to direct initiated CK14+/18+ cells to a more differentiated state. As a result, there is an increased opportunity for the pool of CK14+/18+ cells to continue down the transformation trajectory, leading to decreased cancer latency.

Possible Homo sapiens genes, matched automatically to the figure's text: SIX1, DES
